Regulator: EIF1B
Type: protein
Organism: Homo sapiens
Identifier: O60739
Protein name: Eukaryotic translation initiation factor 1b

Targets:
1. EIF1B down-regulates the activity of 60S cytosolic large ribosomal subunit (complex) (indirect). PMID 14600024
2. EIF1B up-regulates the activity of 40S cytosolic small ribosomal subunit (complex) by relocalization. PMID 20921384